Text mining of the figure suggests these Homo sapiens genes: TMPRSS2, ACE2, ADAM17

Caption: Pathogenetic pathway of intestinal severe acute respiratory syndrome coronavirus 2 infection with proposed inflammatory bowel disease effects. The blue lines represent inflammatory bowel disease (IBD)/IBD approach-mediated reduction in either coronavirus disease 2019 (COVID-19) acquisition or poor outcomes of it, whereas the red lines represent IBD/IBD approach-mediated increase in risk for COVID-19 acquisition or poor outcomes. IBD: Inflammatory bowel disease; ADAM17: A disintegrin and metalloproteinase 17; TNF-α: Tumor necrosis factor-alpha; ACE2: Angiotensin-converting enzyme 2; TMPRSS2: Transmembrane protease serine 2; SARS-CoV-2: Severe acute respiratory syndrome coronavirus 2; IL: Interleukin; G-CSF: Granulocyte-colony stimulating factor; IFN-γ: Interferon-γ.
Paper: Impact of the COVID-19 pandemic on inflammatory bowel disease patients: A review of the current evidence. Marko Kumric, et al. World J Gastroenterol. 2021 Jul 7;27(25):3748-3761. PMC8291015, F1
Pathway figure: Impact of the COVID-19 pandemic on inflammatory bowel disease patients: A review of the current evidence
